Mpo (MGI:MGI:97137)
Organism: Mus musculus
Type: Gene Ontology causal activity model

Annotated activities:
- Mpo has heparin binding [GO_REF:0000008]
- Mpo acts causally upstream of or within defense response to fungus (input Candida albicans) [PMID 10085024]
- Mpo acts causally upstream of or within hydrogen peroxide catabolic process [GO_REF:0000008]
- Mpo acts causally upstream of or within respiratory burst involved in defense response (occurs in neutrophil) [PMID 10085024]
- Mpo acts causally upstream of or within response to yeast (input Candida albicans) [PMID 10085024]
- Mpo acts causally upstream of or within hydrogen peroxide catabolic process (occurs in neutrophil) [PMID 10085024]
- Mpo acts causally upstream of or within not defense response to Gram-positive bacterium (input Staphylococcus aureus) [PMID 10085024]
- Mpo acts causally upstream of or within removal of superoxide radicals [PMID 10085024]
- Mpo acts causally upstream of or within obsolete hypochlorous acid biosynthetic process (occurs in neutrophil) [PMID 10085024]
- Mpo has peroxidase activity [GO_REF:0000008]
- Mpo has peroxidase activity; occurs in neutrophil [PMID 10085024]
Other statements:
- Mpo (located in mitochondrion) [PMID 14651853]
- Mpo (located in secretory granule) [GO_REF:0000008]